Organism: Homo sapiens
Type: enzyme
EC: 2.7.11.1
General function: Involved in protein serine/threonine kinase activity
Specific function: Phosphorylates specifically ribosomal protein S6
Domains: Pkinase (PF00069), Pkinase_C (PF00433)

Associated metabolites:
Adenosine triphosphate; ADP

Gene Ontology:
Function: atp binding; binding; catalytic activity; transferase activity; protein serine/threonine kinase activity; protein kinase activity; transferase activity, transferring phosphorus-containing groups; kinase activity; nucleoside binding; adenyl ribonucleotide binding; adenyl nucleotide binding; purine nucleoside binding
Process: regulation of biological process; cellular metabolic process; regulation of cellular process; metabolic process; signal transduction; biological regulation; phosphorus metabolic process; protein amino acid phosphorylation; phosphorylation; phosphate metabolic process

References:
PMID 15489334, PMID 17081983, PMID 17525332, PMID 16554811, PMID 17344846, PMID 9804755, PMID 9878560, PMID 10490847

Protein: Ribosomal protein S6 kinase beta-2 (gene RPS6KB2, UniProt Q9UBS0, HMDBP11579, locus 11q13.2); also called 70 kDa ribosomal protein S6 kinase 2, P70S6K2, S6 kinase-related kinase, S6K-beta, S6K-beta-2, S6K2, SRK, Serine/threonine-protein kinase 14B, p70 S6 kinase beta, p70 S6K-beta, p70 S6KB, p70 ribosomal S6 kinase beta, p70-S6K 2, p70-beta